# RARG-RXRB complex

Organism: Homo sapiens
Source: CORUM
Cell line: HeLa cells
Purification: electrophoretic mobility shift assay
Reference: PMID 1310259

Retinoids bind to six distinct nuclear receptors in mammals, altering the transcriptional activity of these transcription factors from repressors to activators of gene expression. The retinoic acid receptors (RARs) and retinoid X receptors mediate both the organismal and cellular effects of intracellular retinoic acids.

Subunits (2):
- RXRB (retinoid X receptor beta): Retinoic acid receptor RXR-beta
- RARG (retinoic acid receptor gamma): Retinoic acid receptor gamma

Synonyms: NR1B3-NR2B2 complex
Functions: regulation of DNA-templated transcription; hormone-mediated signaling pathway; cellular response to retinoic acid
